MNXR192493: reaction in the MetaNetX namespace

Reaction: (2E)-3-(4-hydroxyphenyl)-2-isocyanoprop-2-enoate + H(+) + O2 = 6,7-dihydroxy-3-isocyanochromen-2-one + H2O
Mass and charge balanced.
Compounds:
- (2E)-3-(4-hydroxyphenyl)-2-isocyanoprop-2-enoate (MNXM1108582; seedM:cpd35747), C10H7NO3, charge 0, SMILES C#[N+]/C(=C/C1=CC=C(O)C=C1)C(=O)[O-]
- H(+) (MNXM1; mnx:PROTON), H, charge 1, SMILES [H+]
- O2 (MNXM735438; chebi:15379), O2, charge 0, SMILES O=O
- 6,7-dihydroxy-3-isocyanochromen-2-one (MNXM1108584; seedM:cpd33037), C10H6NO4, charge 1, SMILES C#[N+]C1=CC2=CC(O)=C(O)C=C2OC1=O
- H2O (WATER; mnx:WATER), H2O, charge 0, SMILES [H]O[H]
EC numbers: 1.14.18.M1

The same reaction in each source database:
- ModelSEED rxn45265: O2 + H+ + (2E)-3-(4-hydroxyphenyl)-2-isocyanoprop-2-enoate = H2O + 6,7-dihydroxy-3-isocyanochromen-2-one
